# ZNG1B
Organism: Homo sapiens
Identifier: Q8IUF1
Protein name: Zinc-regulated GTPase metalloprotein activator 1B

Regulation collected from pathway and interaction resources:
- AR (Androgen receptor) regulates transcription of ZNG1B [HTRIdb; PMID 20610535]
- E2F4 (Transcription factor E2F4) regulates transcription of ZNG1B [HTRIdb; PMID 17531812]
- FOXP3 (Forkhead box protein P3) regulates transcription of ZNG1B [HTRIdb; PMID 20554955]
- Binding partners, no direction known: ECHS1 [HPRD, SPIKE; PMID 16169070]

Intercellular roles and location: intracellular